MNXR191489: reaction in the MetaNetX namespace

Reaction: (Z)-1-(glutathion-S-yl)-N-hydroxy-omega-(methylsulfanyl)nonan-1-imine + H2O = 1-(methylsulfanyl)-9-aci-nitrononane + glutathione
Mass and charge balanced.
Compounds:
- (Z)-1-(glutathion-S-yl)-N-hydroxy-omega-(methylsulfanyl)nonan-1-imine (MNXM10478; metacycM:CPD-12405), C20H35N4O7S2, charge -1, SMILES CSCCCCCCCC/C(=N/O)SC[C@H](NC(=O)CC[C@H]([NH3+])C(=O)[O-])C(=O)NCC(=O)[O-]
- H2O (WATER; mnx:WATER), H2O, charge 0, SMILES [H]O[H]
- 1-(methylsulfanyl)-9-aci-nitrononane (MNXM1105011; metacycM:CPD-12404), C10H21NO2S, charge 0, SMILES CSCCCCCCCC/C=[N+](\[O-])O
- glutathione (MNXM490899; chebi:57925), C10H16N3O6S, charge -1, SMILES [NH3+][C@@H](CCC(=O)N[C@@H](CS)C(=O)NCC(=O)[O-])C(=O)[O-]

The same reaction in each source database:
- MetaCyc RXN-11427: 1-(methylsulfanyl)-9-aci-nitrononane + glutathione => (Z)-1-(glutathion-S-yl)-N-hydroxy-omega-(methylsulfanyl)nonan-1-imine + H2O
